Pathway: CMP-3-deoxy-D-manno-octulosonate biosynthesis
Organism: Brucella canis (strain ATCC 23365 / NCTC 10854 / RM-666)

Class: Nucleotide-sugar biosynthesis

Sub-pathway: CMP-3-deoxy-D-manno-octulosonate from 3-deoxy-D-manno-octulosonate and CTP
Step 1 of 1: 3-deoxy-manno-octulosonate cytidylyltransferase, gene kdsB (BCAN_A0040), UniProt A9M6P3, EC 2.7.7.38
  3-deoxy-alpha-D-manno-oct-2-ulosonate + CTP = CMP-3-deoxy-beta-D-manno-octulosonate + diphosphate [RHEA:23448]
  Location: Cytoplasm
  Evidence for the pathway: by sequence model
